Complex: ILK-PARVB-ARHGEF6 complex
Species: Homo sapiens
Database: CORUM
Description: The results suggest that activation of alpha-PIX is dependent on ILK binding to beta-parvin, an event that depends upon ILK activity.
Functions: small GTPase-mediated signal transduction; actin cytoskeleton organization
Cell line: HEK 293 cells
Purification: anti tag coimmunoprecipitation
Reference: PMID 15897874

Subunits (3):
- ARHGEF6 (Rac/Cdc42 guanine nucleotide exchange factor 6): Rho guanine nucleotide exchange factor 6
- ILK (integrin linked kinase): Scaffold protein ILK
- PARVB (parvin beta): Beta-parvin
